Relations of Homo sapiens SLC25A15 in Recon X, through Pathway Commons
These relations were computed from reaction records, so a cited paper may support only one of the underlying steps.

SLC25A15 catalyses a step that follows the step catalysed by ACY1 [PMID 2006156, 14598172]; ARG1 [PMID 1008818, 2241902, 2515788, 7649538, 10369256, 12807890 and 3 more]; ARG2 [PMID 9144563, 11370664, 14598172, 16128822]; ASL [PMID 3463959, 11747432, 12408190, 14598172]; BTD [PMID 12459313, 14598172, 15059618]; CYB5R1 [PMID 7515853, 11125020, 14598172]; CYB5R3 [PMID 7515853, 11125020, 14598172]; FASN [PMID 1904693, 4424190, 6432599, 7690540, 7718542, 9751058 and 23 more]; GATM [PMID 3800397, 8547310, 14598172]; HACD1 [PMID 8602861, 8661012, 10395894, 10721716, 14598172, 15489334]; HACD2 [PMID 8602861, 8661012, 10395894, 10721716, 14598172, 15489334]; NOS3 [PMID 7545544, 7558036, 14598172]; OAT [PMID 9514741, 14598172]; OTC [PMID 6372096, 10369256, 11237854, 12538786, 12807890, 12948741 and 1 more]; OXSM [PMID 1904693, 4424190, 6432599, 7690540, 7718542, 9751058 and 23 more]; SLC22A5 [PMID 11133652, 12719981, 14598172]; SLC25A11 [PMID 14598172]; SLC25A2 [PMID 14598172]; SLC38A4 [PMID 1348489, 7534987, 8954799, 11342143, 11414754, 11591158 and 4 more]; SLC3A1 [PMID 10958334, 11546643, 14598172, 18195088, 19184091]; SLC3A2 [PMID 14598172, 14770310]; SLC6A14 [PMID 11133652, 12719981, 14598172, 18195088]; SLC7A1 [PMID 1348489, 7534987, 8954799, 11342143, 11414754, 11591158 and 4 more]; SLC7A2 [PMID 1348489, 7534987, 8954799, 11342143, 11414754, 11591158 and 4 more]; SLC7A3 [PMID 1348489, 7534987, 8954799, 11342143, 11414754, 11591158 and 4 more].
SLC25A15 catalyses a step that follows the step catalysed by SLC7A5 [PMID 14598172, 14770309, 14770310]; SLC7A6 [PMID 14598172, 14770309, 14770310]; SLC7A9 [PMID 10958334, 11546643, 14598172, 18195088, 19184091]; SUOX [PMID 7515853, 11125020, 14598172].
SLC25A15 catalyses a step that precedes the step catalysed by ARG1 [PMID 1008818, 14598172]; ARG2 [PMID 9144563, 14598172]; ASL [PMID 3463959, 11747432, 12408190, 14598172]; AZIN2 [PMID 14598172, 14752610]; CYB5R1 [PMID 7515853, 11125020, 14598172]; CYB5R3 [PMID 7515853, 11125020, 14598172]; FASN [PMID 1904693, 4424190, 6432599, 7690540, 7718542, 9751058 and 23 more]; GATM [PMID 8547310, 14598172]; NOS3 [PMID 7545544, 7558036, 14598172]; OAT [PMID 9514741, 14598172]; ODC1 [PMID 2317811, 14598172]; OTC [PMID 6372096, 10369256, 11237854, 12538786, 12807890, 12948741 and 1 more]; OXSM [PMID 1904693, 4424190, 6432599, 7690540, 7718542, 9751058 and 23 more]; SLC25A11 [PMID 14598172]; SLC25A2 [PMID 14598172]; SLC3A1 [PMID 14598172, 14770310]; SLC3A2 [PMID 11546643, 14598172, 14770310, 18195088]; SLC7A5 [PMID 14598172, 14770309, 14770310]; SLC7A6 [PMID 11546643, 14598172, 14770309, 14770310, 18195088]; SLC7A7 [PMID 11546643, 14598172, 14770310, 18195088]; SUOX [PMID 7515853, 11125020, 14598172].
SLC25A15 controls transport of the chemical L-argininium(1+) [PMID 14598172]; L-citrulline [PMID 14598172]; L-lysinium(1+) [PMID 14598172]; ornithine [PMID 14598172].